# C1x-C2x:*-*:C2x+C2y-C2x+C2y; C1y-C2y:*-*:C1y+C2x+C6a-C1y+C2x+C6a
KEGG reaction class RC03451 (atom-type changes at the reaction centre, the different atoms and the matched atoms)

[Substrate-product pairs]
(1R,10aS)-1,4,10,10a-Tetrahydrophenazine-1,6-dicarboxylate / (5aS)-5,5a-Dihydrophenazine-1,6-dicarboxylate
(1R,10aS)-1,4,10,10a-Tetrahydrophenazine-1-carboxylate / (10aS)-10,10a-Dihydrophenazine-1-carboxylate

[Reactions]
(1R,10aS)-1,4,10,10a-Tetrahydrophenazine-1,6-dicarboxylate + Oxygen <=> (5aS)-5,5a-Dihydrophenazine-1,6-dicarboxylate + Hydrogen peroxide (R11490)
(1R,10aS)-1,4,10,10a-Tetrahydrophenazine-1-carboxylate + Oxygen <=> (10aS)-10,10a-Dihydrophenazine-1-carboxylate + Hydrogen peroxide (R11491)

[Pathways]
Phenazine biosynthesis (rn00405)
Metabolic pathways (rn01100)
Biosynthesis of secondary metabolites (rn01110)

[Orthologs]
dihydrophenazinedicarboxylate synthase [EC:1.10.3.16] (K20262)
